EC 1.1.1.271: GDP-L-fucose synthase

Other names: GDP-4-keto-6-deoxy-D-mannose-3,5-epimerase-4-reductase; GDP-fucose synthetase
Class: Oxidoreductases (EC 1.-.-.-) > Acting on the CH-OH group of donors (EC 1.1.-.-) > With NAD(+) or NADP(+) as acceptor (EC 1.1.1.-)
Reaction catalysed:
- GDP-beta-L-fucose + NADP(+) = GDP-4-dehydro-alpha-D-rhamnose + NADPH + H(+)
Rhea reactions: GDP-beta-L-fucose + NADP(+) = GDP-4-dehydro-alpha-D-rhamnose + NADPH + H(+) (RHEA:18885)
Comments:
- Both human and Escherichia coli enzymes can use NADH in place of NADPH to a slight extent.
Pathways recorded on its proteins:
- Nucleotide-sugar biosynthesis; GDP-L-fucose biosynthesis via de novo pathway; GDP-L-fucose from GDP-alpha-D-mannose (14)
- Exopolysaccharide biosynthesis; colanic acid biosynthesis (1)

Swiss-Prot proteins (14 in 12 organisms):
- Arabidopsis thaliana (Mouse-ear cress): GER1 (O49213), GER2 (Q9LMU0)
- Azorhizobium caulinodans (strain ATCC 43989 / DSM 5975 / JCM 20966 / LMG 6465 / NBRC 14845 / NCIMB 13405 / ORS 571): fcl (P33217)
- Caenorhabditis elegans: ger-1 (G5EER4)
- Cricetulus griseus (Chinese hamster) (Cricetulus barabensis griseus): GFUS (Q8K3X2)
- Dictyostelium discoideum (Social amoeba): ger (Q55C77)
- Drosophila melanogaster (Fruit fly): Gmer (Q9W1X8)
- Escherichia coli (strain K12): fcl (P32055)
- Homo sapiens (Human): GFUS (Q13630)
- Mus musculus (Mouse): Gfus (P23591)
- Oryza sativa subsp. japonica (Rice): Os06g0652400 (Q67WR2), Os06g0652300 (Q67WR5)
- Pongo abelii (Sumatran orangutan) (Pongo pygmaeus abelii): GFUS (Q5RBE5)
- Sinorhizobium fredii (strain NBRC 101917 / NGR234): fcl (P55353)
